MNXR180419: (18:2) Desaturase

Reaction: NADH (MNXM10) + octadecenoate (MNXM65309) + O2 (MNXM735438) = 2,4-octadecadienoic acid (MNXM65294) + NAD(+) (MNXM8) + 2 H2O (WATER)
Not balanced or not checked.
Compounds:
- NADH (MNXM10; chebi:57945), C21H27N7O14P2, charge -2, SMILES NC(=O)C1=CN([C@@H]2O[C@H](COP(=O)([O-])OP(=O)([O-])OC[C@H]3O[C@@H](N4C=NC5=C4N=CN=C5N)[C@H](O)[C@@H]3O)[C@@H](O)[C@H]2O)C=CC1
- octadecenoate (MNXM65309; chebi:78049), CO2*, charge -1, SMILES [*]C(=O)[O-]
- O2 (MNXM735438; chebi:15379), O2, charge 0, SMILES O=O
- 2,4-octadecadienoic acid (MNXM65294; lipidmapsM:LMFA01030306), C18H32O2, charge 0, SMILES CCCCCCCCCCCCC/C=C/C=C/C(=O)O
- NAD(+) (MNXM8; chebi:57540), C21H26N7O14P2, charge -1, SMILES NC(=O)C1=CC=C[N+]([C@@H]2O[C@H](COP(=O)([O-])OP(=O)([O-])OC[C@H]3O[C@@H](N4C=NC5=C4N=CN=C5N)[C@H](O)[C@@H]3O)[C@@H](O)[C@H]2O)=C1
- H2O (WATER; mnx:WATER), H2O, charge 0, SMILES [H]O[H]
EC numbers: 1.14.99.-

The same reaction in each source database:
- ModelSEED rxn33908 ((18:2) Desaturase; JM_Cre_194): NADH + O2 + H+ + octadecenoate = 2 H2O + NAD + Octadecadienoic Acid
